Organism: Homo sapiens

Regulation collected from pathway and interaction resources:
1. DCC (Netrin receptor DCC) activates [this gene product] [SIGNOR; PMID 12827203]
2. FGFR2 (Fibroblast growth factor receptor 2) acts on [this gene product] [HPRD, PhosphoPoint; PMID 11292657]
3. PRKACA (cAMP-dependent protein kinase catalytic subunit alpha) activates [this gene product] [SIGNOR, iPTMnet; PMID 19074150]
4. RIMS1 (Regulating synaptic membrane exocytosis protein 1) activates [this gene product] [SIGNOR; PMID 28642685]
5. RIMS2 (Regulating synaptic membrane exocytosis protein 2) activates [this gene product] [SIGNOR; PMID 28642685]
6. RIMS3 (Regulating synaptic membrane exocytosis protein 3) activates [this gene product] [SIGNOR; PMID 28642685]
7. STX1A (Syntaxin-1A) inhibits [this gene product] [HPRD, Wang; PMID 10468580]
8. Signalling regulators without a cited paper, each activates [this gene product]: CNR1 [Wang]
9. AR (Androgen receptor) regulates transcription of [this gene product] [HTRIdb; PMID 20610535]
10. FOXP3 (Forkhead box protein P3) regulates transcription of [this gene product] [HTRIdb; PMID 20554955]
11. Phosphorylation at Ser1700 by PRKACA [SIGNOR; PMID 19074150]
12. Phosphorylation at Ser1773 by PRKACA [SIGNOR; PMID 19074150]
13. Binding partners, no direction known: CACNA2D1 [HINT, Wang; PMID 35477996, 36417914]; CACNB3 [HINT, Wang; PMID 35477996, 36417914]

Intercellular roles and location: intracellular, ion channel, receptor, transmembrane, transporter

Target: CACNA1D
Identifier: Q01668
Protein name: Voltage-dependent L-type calcium channel subunit alpha-1D